Candidate Homo sapiens genes, from OCR of the figure and alias matching: GSR, PRX, STMN1, ASPA

Caption: N-acetylaspartate (NAA), also one of the most abundant molecules in the mammalian brain, is a metabolite specific to the nervous system which is synthesized in neuronal mitochondria from aspartate (Asp) and acetylcoenzyme A (CoA) (4.1)[]. This synthesis is mediated by the presence of Asp N-acetyltransferase (ASP-NAT) and differs from that in other tissues in that brain mitochondria synthesize relatively higher NAA amounts[]. In the brain, NAA is critically involved in lipid and myelin synthesis, in energy production and in the synthesis of N-Acetylaspartylglutamate (NAAG), which is the third-most-prevalent neurotransmitter in the CNS. The regulatory pathway of NAA involves biosynthesis with the participation of ASP-NAT followed by neuronal release, uptake by oligodendrocytes and subsequent degradation by aspartocylase (ASPA) (4.3–4.4)[]. NAA is transported across the neuronal membrane by Na+-dependent high-affinity dicarboxylate transporters (NaDC3) which maintain the osmotic balance of NAA within the neuron (4.2)[]. During the synthesis of acetyl-CoA, NAA is broken down into acetate via ASPA, which is further converted into acetyl-CoA and aspartate using the cytosolic/nuclear enzyme acetyl-CoA synthatase 1 (4.6)[]. Histone acetyltransferases (HATs) transfer an acetyl group from acetyl-CoA to the N-terminal of histones and thereby turn gene expression on or off (4.7–4.9)[]. Acetyl-CoA also serves as a precursor to acetylcholine (Ach) because the former combines with choline (Cho) to form Ach (4.10). Metabolic changes due to TBI lead to alterations in biomolecule concentrations which are indicative of hypoxia and/or mitochondrial dysfunction. One such biomolecule is lactate (Lac); under normal conditions, energy production relies on glucose (Glc) as the primary energy source due to the ease of its transportation across the BBB. Lac is produced as a byproduct of Glc metabolism via the Embden-Meyerhof (EM) pathway, which involves conversion of Glc to pyruvate (Pyr) and then to Lac by Lac dehydrogenase (4.11–4.12)[],[]. Lac is also metabolized along the pentose phosphate pathway (PPP), but the brain’s dependence upon this pathway is more limited than in the case of the EM pathway. The initial steps of the PPP pathway lead to the formation of nicotinamide adenine dinucleotide phosphate (NADPH), involved in reductive biosynthesis of lipids and steroids (4.13). NADPH contributes to the production of reduced forms of glutathione (GSH) and thioredoxin (Trx) - cofactors of glutathione peroxide enzymes (GPx) and of peroxiredoxins (Prx), respectively (4.14–4.15). A protective effect induced by Trx involves the conversion of deoxyribonucleotide from ribonucleotide (4.16), which contributes to DNA synthesis and balances apoptotic factors. MRS is ideally suited for detecting changes in the levels of both neurometabolites (NAA, Cho, Cr, Lac) and neurotransmitters (Glu, GABA). Furthermore, the concentration gradient following TBI may be insufficient to allow Lac movement across the BBB. So Lac uptake is assisted by monocarboxylate transporters (MCTs) (4.17). Along with a high Lac concentration, an increase in the Lac/Pyr ratio (LPR) may be present in extracellular fluid and associated with hypoxia and mitochondrial dysfunction (4.18–4.20). TBI also raises brain tissue acidosis (4.21), causing binding of Op18/stathmin (STMN1; 4.22) to tubulin and slowing microtubule growth (4.23).
Paper: Multimodal Imaging of Neurometabolic Pathology due to Traumatic Brain Injury. John Darrell Van Horn, et al. Trends Neurosci. 2017 Jan;40(1):39-59. PMC6492940, F4
Pathway figure: Essential metabolites
